Pathway: polypeptide chain elongation
Organism: Aspergillus flavus (strain ATCC 200026 / FGSC A1120 / IAM 13836 / NRRL 3357 / JCM 12722 / SRRC 167)

Class: Protein biosynthesis

Member: Elongation factor G, mitochondrial, gene mef1, UniProt B8N9M2
  Location: Mitochondrion
  Function: Mitochondrial GTPase that catalyzes the GTP-dependent ribosomal translocation step during translation elongation. During this step, the ribosome changes from the pre-translocational (PRE) to the post-translocational (POST) state as the newly formed A-site-bound peptidyl-tRNA and P-site-bound deacylated tRNA move to the P and E sites, respectively. Catalyzes the coordinated movement of the two tRNA molecules, the mRNA and conformational changes in the ribosome.
  Evidence for the pathway: by sequence model
